Ethylbenzene: biotransformation pathway (enviPath, community package)

Ethylbenzene often enters the environment as a result of petroleum-based industrial discharges or spills; it can be a component of the "mixed xylene" solutions contained therein. The compound is also used in the manufacturing of styrene and synthetic polymers. The anaerobic degradation of ethylbenzene is documented elsewhere in the EAWAG-BBD, and here the aerobic catabolism proceeds via two primary pathways. Pseudomonas sp. strain NCIB 10643 has been shown to utilize a wide range of n-alkylbenzenes (C2-C7), of which ethylbenzene is a single example. This degradation is initiated by a dioxygenation of the aromatic ring, leading to an extradiol ring cleavage. It is reported by [http://www.ncbi.nlm.nih.gov/pubmed/8795196|Lee & Gibson (1996)] that napthalene dioxygenase exhibits a highly relaxed substrate specificity and is capable of aerobically degrading ethylbenzene to styrene and/or 2-hydroxyacetophenone. Information concerning the further degradation of 2-hydroxyacetophenone is not available, though 4-hydroxyacetophenone can undergo aerobic biodegradation. Naphthalene dioxygenase has many other catalytic abilities, which are documented in a table of the Reactions of Naphthalene 1,2-Dioxygenase.

Transformation steps:
1. Ethylbenzene (CCC1=CC=CC=C1) => (S)-1-Phenylethanol (C[C@H](C1=CC=CC=C1)O)
2. Ethylbenzene (CCC1=CC=CC=C1) => cis-2,3-Dihydroxy-2,3-dihydroethylbenzene (CCC1=CC=C[C@H]([C@H]1O)O)
3. Ethylbenzene (CCC1=CC=CC=C1) => Styrene (C=CC1=CC=CC=C1)
4. cis-2-Hydroxypenta-2,4-dienoate (C=C/C=C(\C(=O)[O-])/O) => 4-Hydroxy-2-oxovalerate (CC(CC(=O)C(=O)[O-])O)
5. (S)-1-Phenylethanol (C[C@H](C1=CC=CC=C1)O) => Acetophenone (CC(=O)C1=CC=CC=C1)
6. cis-2,3-Dihydroxy-2,3-dihydroethylbenzene (CCC1=CC=C[C@H]([C@H]1O)O) => 2,3-Dihydroxyethylbenzene (CCC1=CC=CC(=C1O)O)
7. 4-Hydroxy-2-oxovalerate (CC(CC(=O)C(=O)[O-])O) => Pyruvate (CC(=O)C(=O)[O-])
8. Acetophenone (CC(=O)C1=CC=CC=C1) => 2-Hydroxyacetophenone (C1=CC=C(C=C1)C(=O)CO)
9. 2,3-Dihydroxyethylbenzene (CCC1=CC=CC(=C1O)O) => 2-Hydroxy-6-oxoocta-2,4-dienoate (CCC(=O)/C=C\C=C(/C(=O)[O-])\O)
10. 2-Hydroxy-6-oxoocta-2,4-dienoate (CCC(=O)/C=C\C=C(/C(=O)[O-])\O) => Propanoate (CCC(=O)[O-])